sodium arsenite (part 2 of 17)
Rattus norvegicus, Comparative Toxicogenomics Database, MeSH C017947

- Galactose promotes the reaction [sodium arsenite results in increased expression of BAX mRNA] (PMID 35259467)
- p-coumaric acid inhibits the reaction [sodium arsenite results in increased expression of BAX mRNA] (PMID 24497207)
- Polysaccharides inhibits the reaction [sodium arsenite results in increased expression of BAX mRNA] (PMID 31163222)
- Polysaccharides inhibits the reaction [sodium arsenite results in increased expression of BAX protein] (PMID 31163222)
- pyrazolanthrone inhibits the reaction [sodium arsenite results in increased expression of BAX protein] (PMID 14514659)
- [SERPINF1 protein co-treated with sodium arsenite] results in increased expression of BAX protein (PMID 30408888)
- [sodium arsenite co-treated with Cadmium Chloride co-treated with lead acetate] results in increased expression of BAX protein (PMID 26396915)
- sodium arsenite inhibits the reaction [Cisplatin results in increased expression of BAX protein] (PMID 12690470)
- [sodium arsenite results in increased abundance of Arsenic] which results in increased expression of BAX mRNA (PMID 32402895, 36822304)
- [sodium arsenite results in increased abundance of Arsenic] which results in increased expression of BAX protein (PMID 36822304, 39693001)
- Succimer inhibits the reaction [[sodium arsenite results in increased abundance of Arsenic] which results in increased expression of BAX mRNA] (PMID 32402895)
- Succimer inhibits the reaction [sodium arsenite results in increased expression of BAX mRNA] (PMID 31163222)
- Taurine inhibits the reaction [sodium arsenite results in increased expression of BAX protein] (PMID 19616567)
- thymoquinone inhibits the reaction [sodium arsenite results in increased expression of BAX protein] (PMID 30558456)
- zingerone inhibits the reaction [[sodium arsenite results in increased abundance of Arsenic] which results in increased expression of BAX mRNA] (PMID 36822304)
- zingerone inhibits the reaction [[sodium arsenite results in increased abundance of Arsenic] which results in increased expression of BAX protein] (PMID 36822304)
- zingerone inhibits the reaction [sodium arsenite results in increased expression of BAX mRNA] (PMID 38897041)
- Sodium Selenite inhibits the reaction [sodium arsenite results in increased expression of BAZ2A mRNA] (PMID 39354181)
- Sodium Selenite inhibits the reaction [sodium arsenite results in increased expression of BAZ2A protein] (PMID 39354181)
- [SERPINF1 protein co-treated with sodium arsenite] results in increased expression of BBC3 mRNA (PMID 30408888)
- Acetylcysteine inhibits the reaction [[sodium arsenite results in increased abundance of Arsenic] which results in decreased expression of BCL2 mRNA] (PMID 32402895)
- [Ascorbic Acid co-treated with alpha-Tocopherol] inhibits the reaction [sodium arsenite results in decreased expression of BCL2 protein] (PMID 37704839)
- Calcitriol inhibits the reaction [sodium arsenite results in decreased expression of BCL2 protein] (PMID 39771102)
- carvacrol inhibits the reaction [sodium arsenite results in decreased expression of BCL2 mRNA] (PMID 39318027)
- chelerythrine inhibits the reaction [sodium arsenite inhibits the reaction [Cisplatin results in decreased expression of BCL2 protein]] (PMID 12690470)
- Curcumin inhibits the reaction [sodium arsenite results in decreased expression of BCL2 protein] (PMID 24952339)
- ebselen inhibits the reaction [sodium arsenite results in decreased expression of BCL2 protein] (PMID 30558456)
- ethyl 6-(N-(2-chloro-4-fluorophenyl)sulfamoyl)cyclohex-1-ene-1-carboxylate inhibits the reaction [sodium arsenite results in decreased expression of BCL2 protein] (PMID 39771102)
- Galactose promotes the reaction [sodium arsenite results in decreased expression of BCL2 mRNA] (PMID 35259467)
- Melatonin inhibits the reaction [sodium arsenite results in increased activity of BCL2 protein] (PMID 18715270)
- Melatonin inhibits the reaction [sodium arsenite results in increased expression of BCL2 protein] (PMID 17645694)
- p-coumaric acid inhibits the reaction [sodium arsenite results in decreased expression of BCL2 mRNA] (PMID 24497207)
- Polysaccharides inhibits the reaction [sodium arsenite results in decreased expression of BCL2 protein] (PMID 31163222)
- [SERPINF1 protein co-treated with sodium arsenite] results in decreased expression of BCL2 protein (PMID 30408888)
- [sodium arsenite co-treated with Cadmium Chloride co-treated with lead acetate] results in decreased expression of BCL2 protein (PMID 26396915)
- sodium arsenite inhibits the reaction [Cisplatin results in decreased expression of BCL2 protein] (PMID 12690470)
- [sodium arsenite results in increased abundance of Arsenic] which results in decreased expression of BCL2 mRNA (PMID 32402895, 36822304)
- [sodium arsenite results in increased abundance of Arsenic] which results in decreased expression of BCL2 protein (PMID 36822304, 39693001)
- Succimer inhibits the reaction [[sodium arsenite results in increased abundance of Arsenic] which results in decreased expression of BCL2 mRNA] (PMID 32402895)
- Taurine inhibits the reaction [sodium arsenite results in decreased expression of BCL2 protein] (PMID 19429265, 19616567)
- thymoquinone inhibits the reaction [sodium arsenite results in decreased expression of BCL2 protein] (PMID 30558456)
- zingerone inhibits the reaction [sodium arsenite results in decreased expression of BCL2 mRNA] (PMID 38897041)
- zingerone inhibits the reaction [[sodium arsenite results in increased abundance of Arsenic] which results in decreased expression of BCL2 mRNA] (PMID 36822304)
- zingerone inhibits the reaction [[sodium arsenite results in increased abundance of Arsenic] which results in decreased expression of BCL2 protein] (PMID 36822304)
- Taurine inhibits the reaction [sodium arsenite results in decreased expression of BCL2L1 protein] (PMID 19616567)
- BCL2L11 protein results in increased susceptibility to sodium arsenite (PMID 16818494)
- SB 203580 inhibits the reaction [sodium arsenite results in increased phosphorylation of BCL2L11 protein] (PMID 16818494)
- sodium arsenite promotes the reaction [MAPK14 protein results in increased phosphorylation of BCL2L11 protein] (PMID 16818494)
- Curcumin inhibits the reaction [sodium arsenite results in decreased expression of BDNF protein] (PMID 27966075, 29723552)
- [sodium arsenite co-treated with lead acetate co-treated with Cadmium Chloride] results in decreased expression of BDNF protein (PMID 23680456)
- sodium arsenite results in decreased methylation of and results in decreased acetylation of BDNF promoter (PMID 38578163)
- carvacrol inhibits the reaction [sodium arsenite results in increased expression of BECN1 mRNA] (PMID 39318027)
- carvacrol inhibits the reaction [sodium arsenite results in increased expression of BECN1 protein] (PMID 39318027)
- Melatonin inhibits the reaction [[sodium arsenite results in increased abundance of Arsenic] which results in increased expression of BECN1 protein] (PMID 35598369, 38229313)
- [[sodium arsenite results in increased abundance of Arsenic] co-treated with [Sodium Fluoride results in increased abundance of Fluorides]] results in increased expression of BECN1 protein (PMID 31844926)
- [sodium arsenite results in increased abundance of Arsenic] which results in increased expression of BECN1 mRNA (PMID 36822304)
- [sodium arsenite results in increased abundance of Arsenic] which results in increased expression of BECN1 protein (PMID 31844926, 35598369, 38229313)
- zingerone inhibits the reaction [[sodium arsenite results in increased abundance of Arsenic] which results in increased expression of BECN1 mRNA] (PMID 36822304)
- Cacodylic Acid inhibits the reaction [sodium arsenite results in increased expression of BIRC5 protein] (PMID 32474354)
- Melatonin inhibits the reaction [[sodium arsenite results in increased abundance of Arsenic] which results in decreased expression of BIRC5 protein] (PMID 38229313)
- [sodium arsenite results in increased abundance of Arsenic] which results in decreased expression of BIRC5 protein (PMID 38229313)
- Melatonin inhibits the reaction [[sodium arsenite results in increased abundance of Arsenic] which results in increased expression of BNIP3 protein] (PMID 35598369)
- [sodium arsenite results in increased abundance of Arsenic] which results in increased expression of BNIP3 protein (PMID 35598369)
- [Acetylcysteine co-treated with Atorvastatin] inhibits the reaction [sodium arsenite results in increased activity of C3 protein modified form] (PMID 20946910)
- Curcumin inhibits the reaction [sodium arsenite results in decreased phosphorylation of CAMK2A protein] (PMID 29723552)
- [Ascorbic Acid co-treated with alpha-Tocopherol] inhibits the reaction [sodium arsenite results in decreased expression of CAMK2D mRNA] (PMID 37704839)
- mecobalamin inhibits the reaction [[sodium arsenite results in increased abundance of Arsenic] which results in increased expression of CAPN1 protein] (PMID 33739591)
- [sodium arsenite results in increased abundance of Arsenic] which results in increased expression of CAPN1 protein (PMID 33739591)
- Dietary Fats promotes the reaction [sodium arsenite results in increased expression of CASP1 protein] (PMID 38042275)
- N-(1,2,3,5,6,7-hexahydro-S-indacen-4-ylcarbamoyl)-4-(2-hydroxy-2-propanyl)-2-furansulfonamide inhibits the reaction [[sodium arsenite results in increased abundance of Arsenic] which results in increased cleavage of CASP1 protein] (PMID 39657381)
- N-(1,2,3,5,6,7-hexahydro-S-indacen-4-ylcarbamoyl)-4-(2-hydroxy-2-propanyl)-2-furansulfonamide inhibits the reaction [sodium arsenite results in increased expression of CASP1 protein] (PMID 38564859)
- [sodium arsenite co-treated with Lipopolysaccharides] results in increased cleavage of CASP1 protein (PMID 35963424)
- [sodium arsenite results in increased abundance of Arsenic] which results in increased cleavage of CASP1 protein (PMID 38056122, 39657381)
- [sodium arsenite results in increased abundance of Arsenic] which results in increased expression of and results in increased cleavage of CASP1 protein (PMID 39657381)
- sodium arsenite results in increased expression of and results in increased cleavage of CASP1 protein (PMID 38564859)
- Melatonin inhibits the reaction [sodium arsenite results in decreased expression of CASP12 protein] (PMID 17645694)
- Melatonin inhibits the reaction [sodium arsenite results in increased activity of CASP12 protein] (PMID 18715270)
- 3-methyladenine inhibits the reaction [sodium arsenite results in increased activity of CASP3 protein] (PMID 25639566)
- 4,4',4''-(4-propyl-((1)H)-pyrazole-1,3,5-triyl) tris-phenol inhibits the reaction [[sodium arsenite results in increased abundance of Arsenic] which results in increased cleavage of CASP3 protein] (PMID 35993674)
- Acetylcarnitine inhibits the reaction [sodium arsenite results in increased activity of CASP3 protein] (PMID 29278859)
- [Acetylcysteine co-treated with Atorvastatin] inhibits the reaction [sodium arsenite results in increased activity of CASP3 protein] (PMID 20946910)
- [Ascorbic Acid co-treated with alpha-Tocopherol] inhibits the reaction [sodium arsenite results in increased cleavage of CASP3 protein] (PMID 37704839)
- Calcitriol inhibits the reaction [sodium arsenite results in increased expression of CASP3 protein] (PMID 39771102)
- Calcium affects the reaction [sodium arsenite results in increased expression of CASP3 mRNA] (PMID 24184500)
- [Calcium co-treated with Zinc] affects the reaction [monoisoamyl-2,3-dimercaptosuccinate affects the reaction [sodium arsenite results in increased expression of CASP3 mRNA]] (PMID 24184500)
- [Calcium co-treated with Zinc] affects the reaction [sodium arsenite results in increased expression of CASP3 mRNA] (PMID 24184500)
- carvacrol inhibits the reaction [sodium arsenite results in increased expression of CASP3 mRNA] (PMID 39318027)
- carvacrol inhibits the reaction [sodium arsenite results in increased expression of CASP3 protein] (PMID 39318027)
- Curcumin inhibits the reaction [sodium arsenite results in increased cleavage of CASP3 protein] (PMID 27966075)
- Curcumin inhibits the reaction [sodium arsenite results in increased expression of CASP3 protein] (PMID 24952339)
- ebselen inhibits the reaction [sodium arsenite results in increased expression of CASP3 protein] (PMID 30558456)
- ethyl 6-(N-(2-chloro-4-fluorophenyl)sulfamoyl)cyclohex-1-ene-1-carboxylate inhibits the reaction [sodium arsenite results in increased expression of CASP3 protein] (PMID 36988786, 39771102)
- Hesperidin inhibits the reaction [sodium arsenite results in increased activity of CASP3 protein] (PMID 30066062)
- IL1RN protein inhibits the reaction [[sodium arsenite results in increased abundance of Arsenic] which results in increased cleavage of CASP3 protein] (PMID 35993674)
- lead acetate promotes the reaction [sodium arsenite results in increased expression of CASP3 mRNA] (PMID 23906897)
- [lead chloride co-treated with Cadmium Chloride co-treated with Mercuric Chloride co-treated with sodium arsenite] results in increased expression of CASP3 protein (PMID 36646412)
- Lithium Chloride inhibits the reaction [[sodium arsenite results in increased abundance of Arsenic] which results in increased cleavage of CASP3 protein] (PMID 35993674)
- Melatonin inhibits the reaction [[sodium arsenite results in increased abundance of Arsenic] which results in increased cleavage of CASP3 protein] (PMID 38229313)
- Melatonin inhibits the reaction [[sodium arsenite results in increased abundance of Arsenic] which results in increased expression of and results in increased cleavage of CASP3 protein] (PMID 35598369)
- Melatonin inhibits the reaction [sodium arsenite results in increased activity of CASP3 protein] (PMID 17645694, 18715270)
- Minocycline inhibits the reaction [sodium arsenite results in increased cleavage of CASP3 protein] (PMID 35939230)
- monoisoamyl-2,3-dimercaptosuccinate affects the reaction [sodium arsenite results in increased expression of CASP3 mRNA] (PMID 24184500)
- monoisoamyl-2,3-dimercaptosuccinate inhibits the reaction [lead acetate promotes the reaction [sodium arsenite results in increased expression of CASP3 mRNA]] (PMID 23906897)
- monoisoamyl-2,3-dimercaptosuccinate inhibits the reaction [sodium arsenite promotes the reaction [lead acetate results in increased expression of CASP3 mRNA]] (PMID 23906897)
- monoisoamyl-2,3-dimercaptosuccinate inhibits the reaction [sodium arsenite results in increased activity of CASP3 protein] (PMID 21513725)
- monoisoamyl-2,3-dimercaptosuccinate inhibits the reaction [sodium arsenite results in increased expression of CASP3 mRNA] (PMID 23906897)
- Ozone affects the reaction [sodium arsenite results in increased expression of CASP3 mRNA] (PMID 36437433)
- Polysaccharides inhibits the reaction [sodium arsenite results in increased expression of CASP3 protein] (PMID 31163222)
- PS1145 inhibits the reaction [sodium arsenite results in increased cleavage of and results in increased activity of CASP3 protein] (PMID 19616567)
- [SERPINF1 protein co-treated with sodium arsenite] results in increased activity of CASP3 protein (PMID 30408888)
- SOCS1 protein inhibits the reaction [sodium arsenite results in increased expression of CASP3 protein] (PMID 36988786)
- [sodium arsenite co-treated with lead acetate co-treated with Cadmium Chloride] results in increased expression of CASP3 protein modified form (PMID 23680456)
- sodium arsenite inhibits the reaction [Hydrogen Peroxide results in increased activity of CASP3 protein] (PMID 12472888)
- sodium arsenite promotes the reaction [lead acetate results in increased expression of CASP3 mRNA] (PMID 23906897)
- [sodium arsenite results in increased abundance of Arsenic] which results in increased cleavage of CASP3 protein (PMID 35993674, 38229313, 39693001)
- [sodium arsenite results in increased abundance of Arsenic] which results in increased expression of and results in increased cleavage of CASP3 protein (PMID 35598369)
- [sodium arsenite results in increased abundance of Arsenic] which results in increased expression of CASP3 mRNA (PMID 36822304)
- sodium arsenite results in increased activity of and results in increased cleavage of CASP3 protein (PMID 20682336, 34953944)
- sodium arsenite results in increased cleavage of and results in increased activity of CASP3 protein (PMID 19616567)
- sodium arsenite results in increased expression of and results in increased cleavage of CASP3 protein (PMID 24517892)
- Succimer inhibits the reaction [sodium arsenite results in increased expression of CASP3 protein] (PMID 31163222)
- Taurine inhibits the reaction [sodium arsenite results in increased cleavage of and results in increased activity of CASP3 protein] (PMID 19616567)
- Taurine inhibits the reaction [sodium arsenite results in increased cleavage of CASP3 protein] (PMID 19429265)
- Taurine inhibits the reaction [sodium arsenite results in increased expression of CASP3 protein] (PMID 19429265)
- Telmisartan inhibits the reaction [sodium arsenite results in increased expression of CASP3] (PMID 26439596)
- Thioctic Acid inhibits the reaction [sodium arsenite results in increased expression of CASP3 mRNA] (PMID 29214690)
- thymoquinone inhibits the reaction [sodium arsenite results in increased expression of CASP3 protein] (PMID 30558456)
- Zinc affects the reaction [sodium arsenite results in increased expression of CASP3 mRNA] (PMID 24184500)
- [zinc chloride co-treated with lead chloride co-treated with Cadmium Chloride co-treated with Mercuric Chloride co-treated with sodium arsenite] results in increased expression of CASP3 protein (PMID 36646412)
- zingerone inhibits the reaction [[sodium arsenite results in increased abundance of Arsenic] which results in increased expression of CASP3 mRNA] (PMID 36822304)
- zingerone inhibits the reaction [sodium arsenite results in increased expression of CASP3 mRNA] (PMID 38897041)
- zingerone inhibits the reaction [sodium arsenite results in increased expression of CASP6 mRNA] (PMID 38897041)
- [Acetylcysteine co-treated with Atorvastatin] inhibits the reaction [sodium arsenite results in increased activity of CASP8 protein] (PMID 20946910)
- [Acetylcysteine co-treated with Atorvastatin] inhibits the reaction [sodium arsenite results in increased expression of CASP8 protein] (PMID 20946910)
- Minocycline inhibits the reaction [sodium arsenite results in increased cleavage of CASP8 protein] (PMID 35939230)
- sodium arsenite results in increased activity of and results in increased cleavage of CASP8 protein (PMID 34953944)
- Acetylcarnitine inhibits the reaction [sodium arsenite results in increased activity of CASP9 protein] (PMID 29278859)
- Calcitriol inhibits the reaction [sodium arsenite results in increased expression of CASP9 protein] (PMID 39771102)
- Calcium affects the reaction [sodium arsenite results in increased expression of CASP9 mRNA] (PMID 24184500)
- [Calcium co-treated with Zinc] affects the reaction [monoisoamyl-2,3-dimercaptosuccinate affects the reaction [sodium arsenite results in increased expression of CASP9 mRNA]] (PMID 24184500)
- carvacrol inhibits the reaction [sodium arsenite results in increased expression of CASP9 mRNA] (PMID 39318027)
- ethyl 6-(N-(2-chloro-4-fluorophenyl)sulfamoyl)cyclohex-1-ene-1-carboxylate inhibits the reaction [sodium arsenite results in increased expression of CASP9 protein] (PMID 39771102)
- IL1RN protein inhibits the reaction [[sodium arsenite co-treated with Cadmium Chloride co-treated with lead acetate] results in increased cleavage of CASP9 protein] (PMID 26396915)
- lead acetate promotes the reaction [sodium arsenite results in increased expression of CASP9 mRNA] (PMID 23906897)
- monoisoamyl-2,3-dimercaptosuccinate affects the reaction [sodium arsenite results in increased expression of CASP9 mRNA] (PMID 24184500)
- monoisoamyl-2,3-dimercaptosuccinate inhibits the reaction [lead acetate promotes the reaction [sodium arsenite results in increased expression of CASP9 mRNA]] (PMID 23906897)
- monoisoamyl-2,3-dimercaptosuccinate inhibits the reaction [sodium arsenite promotes the reaction [lead acetate results in increased expression of CASP9 mRNA]] (PMID 23906897)
- monoisoamyl-2,3-dimercaptosuccinate inhibits the reaction [sodium arsenite results in increased expression of CASP9 mRNA] (PMID 23906897)
- SB 203580 inhibits the reaction [[sodium arsenite co-treated with Cadmium Chloride co-treated with lead acetate] results in increased cleavage of CASP9 protein] (PMID 26396915)
- [SERPINF1 protein co-treated with sodium arsenite] results in increased activity of CASP9 protein (PMID 30408888)
- [sodium arsenite co-treated with Cadmium Chloride co-treated with lead acetate] results in increased cleavage of CASP9 protein (PMID 26396915)
- sodium arsenite promotes the reaction [lead acetate results in increased expression of CASP9 mRNA] (PMID 23906897)
- Zinc affects the reaction [sodium arsenite results in increased expression of CASP9 mRNA] (PMID 24184500)
- zingerone inhibits the reaction [sodium arsenite results in increased expression of CASP9 mRNA] (PMID 38897041)
- 3,4-dihydroxyphenylethanol inhibits the reaction [sodium arsenite results in decreased activity of CAT protein] (PMID 28225195, 29497947)
- Acetylcarnitine inhibits the reaction [sodium arsenite results in decreased activity of CAT protein] (PMID 26349760, 29278859)
- Acetylcysteine inhibits the reaction [[sodium arsenite results in increased abundance of Arsenic] which results in decreased activity of CAT protein] (PMID 32402895)
- [Ascorbic Acid co-treated with alpha-Tocopherol] inhibits the reaction [sodium arsenite results in decreased activity of CAT protein] (PMID 37704839)
- [Ascorbic Acid co-treated with sodium arsenite] results in increased activity of CAT protein (PMID 12540038)
- Ascorbic Acid inhibits the reaction [sodium arsenite results in decreased activity of CAT protein] (PMID 20028703, 20122981, 23194016)
- Ascorbic Acid inhibits the reaction [sodium arsenite results in decreased expression of CAT protein] (PMID 19429265)
- Ascorbic Acid inhibits the reaction [sodium arsenite results in increased activity of CAT protein] (PMID 20876158)
- Atorvastatin inhibits the reaction [sodium arsenite results in decreased activity of CAT protein] (PMID 25218292)
- Calcium affects the reaction [sodium arsenite results in decreased activity of CAT protein] (PMID 24184500)
- [Calcium co-treated with Zinc] affects the reaction [monoisoamyl-2,3-dimercaptosuccinate affects the reaction [sodium arsenite results in decreased activity of CAT protein]] (PMID 24184500)
- [Calcium co-treated with Zinc] affects the reaction [sodium arsenite results in decreased activity of CAT protein] (PMID 24184500)
- carvacrol inhibits the reaction [sodium arsenite results in decreased activity of CAT protein] (PMID 39318027)
- CAT inhibits the reaction [[sodium arsenite co-treated with Cadmium Chloride co-treated with lead acetate] results in decreased expression of CDH1 mRNA] (PMID 39722890)
- CAT inhibits the reaction [[sodium arsenite co-treated with Cadmium Chloride co-treated with lead acetate] results in decreased expression of CDH1 protein] (PMID 39722890)
- CAT inhibits the reaction [[sodium arsenite co-treated with Cadmium Chloride co-treated with lead acetate] results in increased expression of CDH2 protein] (PMID 39722890)
- CAT inhibits the reaction [[sodium arsenite co-treated with Cadmium Chloride co-treated with lead acetate] results in increased expression of CHD2 mRNA] (PMID 39722890)
- CAT inhibits the reaction [[sodium arsenite co-treated with Cadmium Chloride co-treated with lead acetate] results in increased expression of SNAI1 mRNA] (PMID 39722890)
- CAT inhibits the reaction [[sodium arsenite co-treated with Cadmium Chloride co-treated with lead acetate] results in increased expression of SNAI1 protein] (PMID 39722890)
- CAT inhibits the reaction [[sodium arsenite co-treated with Cadmium Chloride co-treated with lead acetate] results in increased expression of VIM mRNA] (PMID 39722890)
- CAT inhibits the reaction [[sodium arsenite co-treated with Cadmium Chloride co-treated with lead acetate] results in increased expression of VIM protein] (PMID 39722890)
- CAT inhibits the reaction [[sodium arsenite co-treated with Cadmium Chloride co-treated with lead acetate] results in increased expression of ZEB1 mRNA] (PMID 39722890)
- CAT inhibits the reaction [[sodium arsenite co-treated with Cadmium Chloride co-treated with lead acetate] results in increased expression of ZEB1 protein] (PMID 39722890)
- CAT protein inhibits the reaction [sodium arsenite results in increased expression of CCL2 mRNA] (PMID 15689417)
- CAT protein inhibits the reaction [sodium arsenite results in increased expression of HMOX1 mRNA] (PMID 15689417)
- CAT protein inhibits the reaction [sodium arsenite results in increased expression of IL6 mRNA] (PMID 15689417)
- Centella asiatica extract inhibits the reaction [sodium arsenite results in decreased activity of CAT protein] (PMID 16389662)
- Curcumin analog inhibits the reaction [sodium arsenite results in decreased activity of CAT protein] (PMID 24347089)
- Curcumin inhibits the reaction [sodium arsenite results in decreased activity of CAT protein] (PMID 19631675, 24347089, 31199764)
- [Cysteine co-treated with sodium arsenite] results in increased activity of CAT protein (PMID 12540038)
- Dietary Carbohydrates inhibits the reaction [sodium arsenite results in decreased activity of CAT protein] (PMID 24368942)
- ebselen inhibits the reaction [sodium arsenite results in decreased activity of CAT protein] (PMID 30558456)
- eleostearic acid inhibits the reaction [sodium arsenite results in decreased activity of CAT protein] (PMID 20851731, 21382362)
- Ellagic Acid inhibits the reaction [sodium arsenite results in decreased activity of CAT protein] (PMID 29864931)
- ferulic acid inhibits the reaction [[sodium arsenite results in increased abundance of Arsenic] which results in decreased activity of CAT protein] (PMID 31584213)
- Glutathione inhibits the reaction [sodium arsenite results in decreased activity of CAT protein] (PMID 20580664)
- Grape Seed Extract inhibits the reaction [sodium arsenite results in decreased activity of CAT protein] (PMID 21605584)
- Hesperidin inhibits the reaction [sodium arsenite results in decreased activity of CAT protein] (PMID 30066062)
- lead acetate promotes the reaction [sodium arsenite results in decreased activity of CAT protein] (PMID 23906897, 30510688)
- [lead chloride co-treated with Cadmium Chloride co-treated with Mercuric Chloride co-treated with sodium arsenite] results in decreased activity of CAT protein (PMID 36646412)
- Lithium Carbonate promotes the reaction [sodium arsenite results in decreased activity of CAT protein] (PMID 28988373)
- Melatonin inhibits the reaction [sodium arsenite results in decreased activity of CAT protein] (PMID 16931443, 24318767)
- Melatonin inhibits the reaction [[sodium arsenite results in increased abundance of Arsenic] which results in decreased activity of CAT protein] (PMID 38229313)
- monoisoamyl-2,3-dimercaptosuccinate affects the reaction [sodium arsenite results in decreased activity of CAT protein] (PMID 24184500)
- monoisoamyl-2,3-dimercaptosuccinate inhibits the reaction [lead acetate promotes the reaction [sodium arsenite results in decreased activity of CAT protein]] (PMID 23906897)
- monoisoamyl-2,3-dimercaptosuccinate inhibits the reaction [sodium arsenite promotes the reaction [lead acetate results in decreased activity of CAT protein]] (PMID 23906897)
- monoisoamyl-2,3-dimercaptosuccinate inhibits the reaction [sodium arsenite results in decreased activity of CAT protein] (PMID 23906897)
- monoisoamyl-2,3-dimercaptosuccinate inhibits the reaction [sodium arsenite results in increased activity of CAT protein] (PMID 32474354)
- monoisoamyl-2,3-dimercaptosuccinate promotes the reaction [Taurine inhibits the reaction [sodium arsenite results in increased activity of CAT protein]] (PMID 19794907)
- p-coumaric acid inhibits the reaction [sodium arsenite results in decreased activity of CAT protein] (PMID 23194016)
- Plant Extracts inhibits the reaction [sodium arsenite results in decreased activity of CAT protein] (PMID 29736388)
- Plant Extracts inhibits the reaction [sodium arsenite results in increased activity of CAT protein] (PMID 20876158)
- Polysaccharides inhibits the reaction [sodium arsenite results in decreased activity of CAT protein] (PMID 31163222)
- punicic acid inhibits the reaction [sodium arsenite results in decreased activity of CAT protein] (PMID 20851731, 21382362)
- Quercetin analog inhibits the reaction [sodium arsenite results in decreased activity of CAT protein] (PMID 20371363)
- Quercetin inhibits the reaction [sodium arsenite results in decreased activity of CAT protein] (PMID 25539033)
- [sodium arsenite co-treated with Cadmium Chloride co-treated with lead acetate] results in decreased expression of CAT mRNA (PMID 39722890)
- sodium arsenite promotes the reaction [Acetaminophen results in decreased activity of CAT protein] (PMID 19932728)
- sodium arsenite promotes the reaction [lead acetate results in decreased activity of CAT protein] (PMID 23906897, 30510688)
- sodium arsenite promotes the reaction [Lithium Carbonate results in decreased activity of CAT protein] (PMID 28988373)
- [[sodium arsenite results in increased abundance of Arsenic] co-treated with [Sodium Fluoride results in increased abundance of Fluorides]] results in decreased activity of CAT protein (PMID 33609566)
